Sorbinil (USAN/INN)
KEGG drug D05893

## Properties
Formula: C11H9FN2O3
Exact mass: 236.0597
Mol weight: 236.20

## Efficacy
Antidiabetic, Aldose reductase inhibitor

## Targets
AKR1B1

## Pathways of the targets
Fructose and mannose metabolism (hsa00051)
Galactose metabolism (hsa00052)

## Class
Antidiabetic agent
DG01882  Aldose reductase inhibitor

## Classification
Drug groups > Antidiabetic agent > DG01882  Aldose reductase inhibitor
Target-based classification of drugs > Enzymes > Oxidoreductases (EC1) > Dehydrogenases > AKR1B1

## Cross-references
CAS: 68367-52-2
PubChem: 47207554
PDB-CCD: SBI[PDBj]
LigandBox: D05893
NIKKAJI: J19.107H
